MNXR99939: Beta-galactosidase, lysosomal

Reaction: Keratan sulfate I, degradation product 40 (MNXM11995) + H2O (WATER) = Keratan sulfate I, degradation product 41 (MNXM11996) + D-Galactose (MNXM1364488)
Not balanced or not checked.
Compounds:
- Keratan sulfate I, degradation product 40 (MNXM11995; biggM:ksi_deg40)
- H2O (WATER; mnx:WATER), H2O, charge 0, SMILES [H]O[H]
- Keratan sulfate I, degradation product 41 (MNXM11996; biggM:ksi_deg41)
- D-Galactose (MNXM1364488; biggM:gal), C6H12O6, charge 0, SMILES OC[C@H]1O[C@H](O)[C@H](O)[C@@H](O)[C@H]1O

The same reaction in each source database:
- BiGG GALASE15ly (Beta-galactosidase, lysosomal): D-Galactose + Keratan sulfate I, degradation product 41 = H2O H2O + Keratan sulfate I, degradation product 40
